Possible Homo sapiens genes, matched automatically to the figure's text: AGT, AMT, HLA-DRB1

Caption: Conceptual cell model of Ali-BS5-314 based on genome analysis. Annotations for Ali-BS5-314 can be found in . 5,10-CH2-THF, 5,10-methylenetetrahydrofolate; ABC, ATP-binding cassette; acetyl-CoA, acetyl coenzyme A; agt, aminotransferase/transaminase; amt, ammonium transporter; APS, adenosine-5′-phosphosulfate; ben, benzoate degradation genes; cat, catechol degradation genes; CA, carbonic anhydrase; CM, cytoplasmic membrane; cys, cysND, sulfate adenylyltransferase; cysC, adenylylsulfate kinase; cysH, phosphoadenosine phosphosulfate reductase; cysJI, sulfite reductase; cysK, cysteine synthase; cyt, cytochrome; ccO, cytochrome c oxidase; cyd, cytochrome bd; ED, Entner–Doudoroff pathway; ilvA, threonine dehydratase; frd, fumarate reductase; gdh, glutamate dehydrogenase; glnA, glutamine synthetase; gltB, glutamate synthase; glyA, glycine hydroxymethyltransferase; ltaE, threonine aldolase; msc, miniconductance mechanosensitive channel; mrp, antiporter complex; NAD(H), nicotinamide adenine dinucleotide; nar, nitrate reductase; nha, Na+/H+ antiporter; OM, outer membrane; pca, protocatechuate degradation genes; PPP, pentose phosphate pathway; rnf, Na+-translocating ferredoxin:NAD+oxidoreductase; sdaAB, l-serine dehydratase; sdh, succinate dehydrogenase; SOD, superoxide disumutase; TCA, tricarboxylic acid. Pink, phosphate transporter; gray, function related to metal transport or storage; blue, function related to the uptake, assimilation, or breakdown of sugars, amino acids, vitamin, fatty acids; orange, function related to the nitrogen cycle; dark red, flagellar complex; black, ROS/stress response; dark teal, oxidative phosphorylation; white/black, function related to ion homeostasis; green, function related to sulfur cycle; *Putative.
Paper: Insights into the physiological and genomic characterization of three bacterial isolates from a highly alkaline, terrestrial serpentinizing system. Jaclyn Thompson, et al. Front Microbiol. 2023;14:1179857. PMC10373932, F5
Pathway figure: Insights into the physiological and genomic characterization of three bacterial isolates from a highly alkaline, terrestrial serpentinizing system
